Coumaphos
Apis mellifera, Comparative Toxicogenomics Database, MeSH D003372

Coumaphos results in decreased expression of mRNA:
- BSK, DSCAM, PHTM, VG (PMID 22212860)

Coumaphos results in increased expression of mRNA:
- ACHE-2 (PMID 23386834)
- PKA-C1 (PMID 22212860)

Effects on cell and tissue processes:
- Coumaphos results in decreased acetylcholine catabolic process, in Head (PMID 23386834)
- Coumaphos results in decreased acetylcholine catabolic process, in Intestines (PMID 23386834)
- Coumaphos results in decreased antennal morphogenesis, in Arthropod Antennae (PMID 31813703)
- Coumaphos results in increased defecation (PMID 23386834)
- Coumaphos results in decreased gland morphogenesis, in Exocrine Glands, Acinar Cells (PMID 31813703)
- Coumaphos results in increased grooming behavior (PMID 23386834)
- Coumaphos results in decreased locomotion (PMID 23386834)
- Coumaphos results in increased negative regulation of multicellular organism growth, in Body Regions (PMID 31813703)
- Coumaphos results in decreased righting reflex (PMID 23386834)
- [p-coumaric acid results in increased xenobiotic metabolic process] which results in increased metabolism of Coumaphos, in Intestines (PMID 23630255)
